MNXR186365: acetyl-CoA C-acyltransferase

Reaction: acetyl-CoA (MNXM1104266) + 4-methyl-5-oxo-octanedioyl-CoA (MNXM819095) = CoA (MNXM727276) + 6-methyl-3,7-dioxodecanedioyl-CoA (MNXM819094)
Mass and charge balanced.
Compounds:
- acetyl-CoA (MNXM1104266; chebi:57288), C23H34N7O17P3S, charge -4, SMILES CC(=O)SCCNC(=O)CCNC(=O)[C@H](O)C(C)(C)COP(=O)([O-])OP(=O)([O-])OC[C@H]1O[C@@H](N2C=NC3=C2N=CN=C3N)[C@H](O)[C@@H]1OP(=O)([O-])[O-]
- 4-methyl-5-oxo-octanedioyl-CoA (MNXM819095; chebi:167103), C30H43N7O20P3S, charge -5, SMILES CC(CCC(=O)SCCNC(=O)CCNC(=O)[C@H](O)C(C)(C)COP(=O)([O-])OP(=O)([O-])OC[C@H]1O[C@@H](N2C=NC3=C2N=CN=C3N)[C@H](O)[C@@H]1OP(=O)([O-])[O-])C(=O)CCC(=O)[O-]
- CoA (MNXM727276; chebi:57287), C21H32N7O16P3S, charge -4, SMILES CC(C)(COP(=O)([O-])OP(=O)([O-])OC[C@H]1O[C@@H](N2C=NC3=C2N=CN=C3N)[C@H](O)[C@@H]1OP(=O)([O-])[O-])[C@@H](O)C(=O)NCCC(=O)NCCS
- 6-methyl-3,7-dioxodecanedioyl-CoA (MNXM819094; chebi:167102), C32H45N7O21P3S, charge -5, SMILES CC(CCC(=O)CC(=O)SCCNC(=O)CCNC(=O)[C@H](O)C(C)(C)COP(=O)([O-])OP(=O)([O-])OC[C@H]1O[C@@H](N2C=NC3=C2N=CN=C3N)[C@H](O)[C@@H]1OP(=O)([O-])[O-])C(=O)CCC(=O)[O-]
EC numbers: 2.3.1.16 (acetyl-CoA C-acyltransferase)

The same reaction in each source database:
- MetaCyc RXN-19800: 7-carboxy-4-methyl-5-oxoheptanoyl-CoA + acetyl-CoA <= 9-carboxy-6-methyl-3,7-dioxononanoyl-CoA + coenzyme A
- Rhea 66368: 6-methyl-3,7-dioxodecanedioyl-CoA + CoA = 4-methyl-5-oxo-octanedioyl-CoA + acetyl-CoA
- ModelSEED rxn45558: Acetyl-CoA + 7-carboxy-4-methyl-5-oxoheptanoyl-CoA = CoA + 9-carboxy-6-methyl-3,7-dioxononanoyl-CoA
